Data on one enzyme class from the literature (BRENDA)
Reaction: (S)-dihydroorotate + NADP+ = Orotate + NADPH + H+
Natural substrates and products in Bacteria: orotate + NADPH -> (S)-dihydroorotate + NADP+ [Udaka 1962]
Substrates and products in Bacteria: 5-fluoroorotate + NADPH -> (S)-5-fluorodihydroorotate + NADP+ (enzyme exhibits very weak oxidase activity) [Udaka 1962]
Cofactors in Bacteria: FAD (ratio FAD/FMN 1:1 (probably)) [Udaka 1962]; FMN (ratio FAD/FMN 1:1 (probably)) [Udaka 1962]; NADPH [Udaka 1962]
Metals and ions in Bacteria: Mg2+ has no effect [Udaka 1962]
Inhibitors (-) in Bacteria: 2,4-Dihydroxy-6-methylpyridine (7.8 mM, 22% inhibition) [Udaka 1962]; 5-Methylorotic acid (6 mM, 63% inhibition) [Udaka 1962]; Barbituric acid (2 mM, 60% inhibition) [Udaka 1962]; p-chloromercuribenzoate (0.01 mM, 90% inhibition, 0.001 mM, 30% inhibition) [Udaka 1962]; Uracil-5-carboxylic acid (7.8 mM, 30% inhibition) [Udaka 1962]
KM in Bacteria: 0.17 mM for Orotate [Udaka 1962]; 0.2 mM for NADPH [Udaka 1962]; 0.3 mM for 5-Fluoroorotate [Udaka 1962]
kcat in Bacteria: 8.33-11.7 s-1 for Orotate [Udaka 1962]
pH optimum in Bacteria: 7.3 (sodium phosphate buffer) [Udaka 1962]; 7.7 (Tris buffer) [Udaka 1962]
pH range in Bacteria: 6.7-8.8 (at pH 6.7 and 8.8: about 25% of activity maximum) [Udaka 1962]
Temperature optimum in Bacteria: 20 °C (assay at) [Udaka 1962]
Thermal stability in Bacteria: 60 °C (8 min, 81% loss of activity) [Udaka 1962]
Storage in Bacteria: frozen or at 4°C [Udaka 1962]
Natural substrates and products in Pseudomonas sp.: orotate + NADPH -> (S)-dihydroorotate + NADP+ (degradative enzyme) [Taylor 1966]
Substrates and products in Pseudomonas sp.: orotate + NADPH -> (S)-dihydroorotate + NADP+ (enzyme is 20fold less active with NADH as cofactor) [Taylor 1966]
Cofactors in Pseudomonas sp.: NADPH [Taylor 1966]
Specific activity in Pseudomonas sp.: 0.19 µmol/min/mg (enzyme activity in cells grown on orotate) [Taylor 1966]
Localisation in Pseudomonas sp.: soluble [Taylor 1966]
Storage in Pseudomonas sp.: -20°C, 4 months, complete loss of activity [Taylor 1966]

Enzyme: EC 1.3.1.15: dihydroorotate dehydrogenase (NADP+).
Class: Oxidoreductases > Acting on the CH-CH group of donors > With NAD+ or NADP+ as acceptor
Synonyms: reductase, orotate (reduced nicotinamide adenine dinucleotide phosphate), triphosphopyridine-linked dihydroorotic dehydrogenase
Protein in Bacteria: gram-negative, non-spore forming obligate aerobe [Udaka 1962]
Protein in Pseudomonas sp.: pseudomonad isolated from lake bank mud, capable of growing on salt medium with glucose, aspartate, glycerol or orotate as carbon source [Taylor 1966]

References:
[Taylor 1966] Taylor, W.H.; Taylor, M.L.; Eames, D.F. Two functionally different dihydroorotic dehydrogenases in bacteria (1966), J. Bacteriol., 91, 2251-2256.
[Udaka 1962] Udaka, S.; Vennesland, B. Properties of triphosphpyridine nucleotide-linked dihydroorotic dehydrogenase (1962), J. Biol. Chem., 237, 2018-2024.